famoxadone
Danio rerio, Comparative Toxicogenomics Database, MeSH C401929

Interactions in context:
- [famoxadone co-treated with 2-cyano-N-((ethylamino)carbonyl)-2-(methoxyimino)acetamide] affects the activity of ACHE protein (PMID 31931321)
- [famoxadone co-treated with 2-cyano-N-((ethylamino)carbonyl)-2-(methoxyimino)acetamide] results in decreased expression of ATP2A1 mRNA (PMID 32961491)
- [famoxadone co-treated with 2-cyano-N-((ethylamino)carbonyl)-2-(methoxyimino)acetamide] results in increased expression of BAX mRNA (PMID 31931321)
- [famoxadone co-treated with 2-cyano-N-((ethylamino)carbonyl)-2-(methoxyimino)acetamide] results in decreased expression of BCL2 protein (PMID 31931321)
- [famoxadone co-treated with 2-cyano-N-((ethylamino)carbonyl)-2-(methoxyimino)acetamide] results in decreased expression of BMP4 mRNA (PMID 32961491)
- [famoxadone co-treated with 2-cyano-N-((ethylamino)carbonyl)-2-(methoxyimino)acetamide] results in decreased expression of CACNA1AB mRNA (PMID 32961491)
- [famoxadone co-treated with 2-cyano-N-((ethylamino)carbonyl)-2-(methoxyimino)acetamide] results in increased activity of CAT protein (PMID 31931321, 32961491)
- [famoxadone co-treated with 2-cyano-N-((ethylamino)carbonyl)-2-(methoxyimino)acetamide] results in decreased expression of GATA4 mRNA (PMID 32961491)
- [famoxadone co-treated with 2-cyano-N-((ethylamino)carbonyl)-2-(methoxyimino)acetamide] results in increased expression of IFNG1 mRNA (PMID 31931321)
- [famoxadone co-treated with 2-cyano-N-((ethylamino)carbonyl)-2-(methoxyimino)acetamide] results in increased expression of IL1B mRNA (PMID 31931321)
- [famoxadone co-treated with 2-cyano-N-((ethylamino)carbonyl)-2-(methoxyimino)acetamide] results in increased expression of IL6 mRNA (PMID 31931321)
- [famoxadone co-treated with 2-cyano-N-((ethylamino)carbonyl)-2-(methoxyimino)acetamide] results in decreased expression of KLF2A mRNA (PMID 32961491)
- [famoxadone co-treated with 2-cyano-N-((ethylamino)carbonyl)-2-(methoxyimino)acetamide] results in increased expression of MYD88 mRNA (PMID 31931321)
- [famoxadone co-treated with 2-cyano-N-((ethylamino)carbonyl)-2-(methoxyimino)acetamide] results in decreased expression of MYH6 mRNA (PMID 32961491)
- [famoxadone co-treated with 2-cyano-N-((ethylamino)carbonyl)-2-(methoxyimino)acetamide] results in decreased expression of MYH7 mRNA (PMID 32961491)
- [famoxadone co-treated with 2-cyano-N-((ethylamino)carbonyl)-2-(methoxyimino)acetamide] results in decreased expression of NKX2.5 mRNA (PMID 32961491)
- [famoxadone co-treated with 2-cyano-N-((ethylamino)carbonyl)-2-(methoxyimino)acetamide] results in decreased expression of NOTCH1B mRNA (PMID 32961491)
- [famoxadone co-treated with 2-cyano-N-((ethylamino)carbonyl)-2-(methoxyimino)acetamide] results in decreased expression of NPPA mRNA (PMID 32961491)
- [famoxadone co-treated with 2-cyano-N-((ethylamino)carbonyl)-2-(methoxyimino)acetamide] results in increased expression of RELA mRNA (PMID 31931321)
- [famoxadone co-treated with 2-cyano-N-((ethylamino)carbonyl)-2-(methoxyimino)acetamide] results in increased expression of RELA protein (PMID 31931321)
- [famoxadone co-treated with 2-cyano-N-((ethylamino)carbonyl)-2-(methoxyimino)acetamide] results in decreased expression of TBX20 mRNA (PMID 32961491)
- [famoxadone co-treated with 2-cyano-N-((ethylamino)carbonyl)-2-(methoxyimino)acetamide] results in decreased expression of TBX2B mRNA (PMID 32961491)
- [famoxadone co-treated with 2-cyano-N-((ethylamino)carbonyl)-2-(methoxyimino)acetamide] results in decreased expression of TBX5A mRNA (PMID 32961491)
- [famoxadone co-treated with 2-cyano-N-((ethylamino)carbonyl)-2-(methoxyimino)acetamide] results in increased expression of TLR4AL mRNA (PMID 31931321)
- [famoxadone co-treated with 2-cyano-N-((ethylamino)carbonyl)-2-(methoxyimino)acetamide] results in increased expression of TNFA mRNA (PMID 31931321)
- [famoxadone co-treated with 2-cyano-N-((ethylamino)carbonyl)-2-(methoxyimino)acetamide] results in decreased expression of TNNC1A mRNA (PMID 32961491)
- [famoxadone co-treated with 2-cyano-N-((ethylamino)carbonyl)-2-(methoxyimino)acetamide] results in increased expression of TP53 mRNA (PMID 31931321)
- [famoxadone co-treated with 2-cyano-N-((ethylamino)carbonyl)-2-(methoxyimino)acetamide] results in increased expression of TP53 protein (PMID 31931321)

Effects on cell and tissue processes:
- [famoxadone co-treated with 2-cyano-N-((ethylamino)carbonyl)-2-(methoxyimino)acetamide] affects apoptotic process, in Embryo, Nonmammalian, Hematopoietic System (PMID 31931321)
- [famoxadone co-treated with 2-cyano-N-((ethylamino)carbonyl)-2-(methoxyimino)acetamide] results in decreased atrioventricular canal development, in Embryo, Nonmammalian, Heart (PMID 32961491)
- [famoxadone co-treated with 2-cyano-N-((ethylamino)carbonyl)-2-(methoxyimino)acetamide] affects embryo development, in Embryo, Nonmammalian, Heart (PMID 31931321)
- [famoxadone co-treated with 2-cyano-N-((ethylamino)carbonyl)-2-(methoxyimino)acetamide] results in decreased hatching, in Embryo, Nonmammalian (PMID 32961491)
- [famoxadone co-treated with 2-cyano-N-((ethylamino)carbonyl)-2-(methoxyimino)acetamide] results in decreased heart morphogenesis, in Embryo, Nonmammalian, Heart (PMID 32961491)
- famoxadone results in decreased heart morphogenesis, in Embryo, Nonmammalian, Heart (PMID 32961491)
- [famoxadone co-treated with 2-cyano-N-((ethylamino)carbonyl)-2-(methoxyimino)acetamide] affects lipid catabolic process, in Embryo, Nonmammalian (PMID 31931321)
- [[famoxadone co-treated with 2-cyano-N-((ethylamino)carbonyl)-2-(methoxyimino)acetamide] affects lipid catabolic process] which results in increased abundance of Malondialdehyde, in Embryo, Nonmammalian (PMID 31931321)
- [famoxadone co-treated with 2-cyano-N-((ethylamino)carbonyl)-2-(methoxyimino)acetamide] results in increased lipid oxidation, in Embryo, Nonmammalian (PMID 32961491)
- [[famoxadone co-treated with 2-cyano-N-((ethylamino)carbonyl)-2-(methoxyimino)acetamide] results in increased lipid oxidation] which results in increased abundance of Malondialdehyde, in Embryo, Nonmammalian (PMID 32961491)
- [famoxadone co-treated with 2-cyano-N-((ethylamino)carbonyl)-2-(methoxyimino)acetamide] affects macrophage homeostasis, in Embryo, Nonmammalian, Head (PMID 31931321)
- [famoxadone co-treated with 2-cyano-N-((ethylamino)carbonyl)-2-(methoxyimino)acetamide] results in increased negative regulation of ATPase-coupled calcium transmembrane transporter activity, in Embryo, Nonmammalian (PMID 32961491)
- [famoxadone co-treated with 2-cyano-N-((ethylamino)carbonyl)-2-(methoxyimino)acetamide] results in increased negative regulation of cardiac muscle cell proliferation, in Embryo, Nonmammalian, Heart (PMID 32961491)
- [famoxadone co-treated with 2-cyano-N-((ethylamino)carbonyl)-2-(methoxyimino)acetamide] results in increased negative regulation of cardiac muscle contraction, in Embryo, Nonmammalian, Heart (PMID 32961491)
- [famoxadone co-treated with 2-cyano-N-((ethylamino)carbonyl)-2-(methoxyimino)acetamide] results in increased negative regulation of heart rate, in Embryo, Nonmammalian, Heart (PMID 32961491)
- [famoxadone co-treated with 2-cyano-N-((ethylamino)carbonyl)-2-(methoxyimino)acetamide] results in increased negative regulation of multicellular organism growth, in Embryo, Nonmammalian (PMID 32961491)
- [famoxadone co-treated with 2-cyano-N-((ethylamino)carbonyl)-2-(methoxyimino)acetamide] results in increased negative regulation of P-type sodium:potassium-exchanging transporter activity, in Embryo, Nonmammalian (PMID 32961491)
- [famoxadone co-treated with 2-cyano-N-((ethylamino)carbonyl)-2-(methoxyimino)acetamide] results in increased negative regulation of superoxide dismutase activity, in Embryo, Nonmammalian (PMID 32961491)
- [famoxadone co-treated with 2-cyano-N-((ethylamino)carbonyl)-2-(methoxyimino)acetamide] results in decreased neutrophil aggregation, in Embryo, Nonmammalian, Tail (PMID 31931321)
- [famoxadone co-treated with 2-cyano-N-((ethylamino)carbonyl)-2-(methoxyimino)acetamide] affects neutrophil homeostasis, in Embryo, Nonmammalian, Tail (PMID 31931321)
- [famoxadone co-treated with 2-cyano-N-((ethylamino)carbonyl)-2-(methoxyimino)acetamide] results in decreased neutrophil migration, in Embryo, Nonmammalian, Tail (PMID 31931321)
- [famoxadone co-treated with 2-cyano-N-((ethylamino)carbonyl)-2-(methoxyimino)acetamide] results in increased positive regulation of reactive oxygen species biosynthetic process, in Embryo, Nonmammalian (PMID 32961491)
- [famoxadone co-treated with 2-cyano-N-((ethylamino)carbonyl)-2-(methoxyimino)acetamide] affects reactive oxygen species metabolic process, in Embryo, Nonmammalian (PMID 31931321)
- [[famoxadone co-treated with 2-cyano-N-((ethylamino)carbonyl)-2-(methoxyimino)acetamide] affects reactive oxygen species metabolic process] which results in increased abundance of Reactive Oxygen Species, in Embryo, Nonmammalian (PMID 31931321)
- [famoxadone co-treated with 2-cyano-N-((ethylamino)carbonyl)-2-(methoxyimino)acetamide] affects regulation of heart rate, in Embryo, Nonmammalian, Heart (PMID 31931321)
- [famoxadone co-treated with 2-cyano-N-((ethylamino)carbonyl)-2-(methoxyimino)acetamide] affects regulation of heart rate, in Embryo, Nonmammalian, Thymus Gland (PMID 31931321)
- [famoxadone co-treated with 2-cyano-N-((ethylamino)carbonyl)-2-(methoxyimino)acetamide] results in increased superoxide dismutase activity, in Embryo, Nonmammalian (PMID 31931321)
- [famoxadone co-treated with 2-cyano-N-((ethylamino)carbonyl)-2-(methoxyimino)acetamide] affects swimming behavior, in Embryo, Nonmammalian (PMID 31931321)
